Regulon: PyrR regulon
Species: Bacillus clausii KSM-K16
Database: RegPrecise 3
Biological process: Pyrimidine metabolism
Effector: PyrR
Regulator family: RF00515
Regulog: PyrR - Bacillales
Regulator type: RNA regulatory element
Size: 10 genes in 2 operons
Method: comparative genomics reconstruction; positions are relative to the first gene's start codon

Regulated operons:
Operon pyrP-pyrB-pyrC-carA-carB-pyrK-pyrD-pyrF-pyrE
  Element: AACCCTCTTTAAACG... at -139 (score 66.3)
  pyrP (ABC2337): Uracil permease
  pyrB (ABC2336): Aspartate carbamoyltransferase (EC 2.1.3.2)
  pyrC (ABC2335): Dihydroorotase (EC 3.5.2.3)
  carA (ABC2334): Carbamoyl-phosphate synthase small chain (EC 6.3.5.5)
  carB (ABC2333): Carbamoyl-phosphate synthase large chain (EC 6.3.5.5)
  pyrK (ABC2332): Dihydroorotate dehydrogenase electron transfer subunit (EC 1.3.3.1)
  pyrD (ABC2331): Dihydroorotate dehydrogenase, catalytic subunit (EC 1.3.3.1)
  pyrF (ABC2330): Orotidine 5'-phosphate decarboxylase (EC 4.1.1.23)
  pyrE (ABC2329): Orotate phosphoribosyltransferase (EC 2.4.2.10)
Operon pyrR
  Element: AACGTCCTTTAAACG... at -59 (score 64.1)
  pyrR (ABC2338): Uracil phosphoribosyltransferase (EC 2.4.2.9) / Pyrimidine operon regulatory protein PyrR
